EC 7.6.2.2: ABC-type xenobiotic transporter (BRENDA) (part 17 of 19)

Cloning (continued):
- overexpression of P-glycoprotein, MRP1, or BCRP in NIH-3T3 cells and in Leishmania tropica; Homo sapiens [Jimenez-Alonso 2008]
- P-glycoprotein overexpressionin NCI/ADR-RES and OVCAR-8 ovarian carcinoma cells; Homo sapiens [Dong 2009]
- pgp1 gene, expression in Chinese hamster ovary CR1R12 cells; Cricetulus griseus [Al-Shawi 2003]
- recombinant expression of His-tagged mutant enzymes in HEK 293 cells, recombinant expression of wild-type enzyme in Spodoptera frugiperda Sf9 cells; Homo sapiens [Loo 2017]
- SMDR2, expression analysis; Schistosoma mansoni [Messerli 2009]
- stable transfected into MDCKII cells; Homo sapiens [Lee 2004]
- two forms of abcb1a are cloned from Sprague-Dawley cDNA that differ by six amino acids and a base pair deletion. The intact form is stably transfected in LLC-PK1 cells; Rattus norvegicus [Booth-Genthe 2006]
- wild-type and mutant MRP1, expression in Sf9 cells; Homo sapiens [Szentpetery 2004]
- wild-type human P-gp is expressed using the baculovirus/expressSF+ insect cell system; Homo sapiens [Sato 2009]
- wild-type MRP1 and mutant hybrid MRP1/MRP3 are expressed in Sf21 insect cells as two half-molecules, comprising amino acids 1 to 932 and 932 to 1531, respectively, using the baculovirus expression vector, expression of wild-type and mutant MRP1 in HEK-293 cell membranes; Homo sapiens [Grant 2008]
- ydaG and ydbA genes, separate expression in Lactococcus lactis NZ9000 using the nisin-inducible system; Lactococcus lactis [Lubelski 2004]
- yvcC gene, overexpression in Escherichia coli C41(DE3); Bacillus subtilis [Steinfels 2004, Steinfels 2002]

Purification:
- anti-Flag M2 affinity agarose gel chromatography and Superdex 200 gel filtration; Homo sapiens [Jackson 2018]
- approach involving its specific recognition onto a functionalized lipid layer containing a Ni-NTA lipidand allowing the purification of His-ABCG2 in presence of all solubilized membrane components that might be involved in the stabilisation of native oligomers and without requiring any additional washing or concentration passages; Homo sapiens [Dezi 2010]
- co-purification of YdaG and YdbA; Lactococcus lactis [Lubelski 2004]
- cobalt affinity resin column chromatography, GST column chromatography, and Superdex 200 gel filtration; Caenorhabditis elegans [Jin 2012]
- cysteine-free mouse MDR3 P-glycoprotein (Pgp) is constructed by mutagenesis of the nine natural Cys to Ala, expressed in Pichia pastoris and purified; Mus musculus [Tombline 2006a]
- native enzyme from liver partially by mitochondria, plasma, endoplasmic reticulum and nuclear membrane fragment preparation; Homo sapiens [Ali 2009]
- native P-gp by CHAPS-mediated extraction from plasma membrane, followed by concanavalin A affinity chromatography. Reconstitution in lipid proteoliposomes, that are further purified by gel filtration; Cricetulus griseus [Eckford 2008]
- Ni-NTA agarose column chromatography; Clonorchis sinensis [Dai 2017a]
- Ni-NTA column chromatography; Clonorchis sinensis [Dai 2017b]
- Ni-NTA column chromatography and Superdex 200 gel filtration; Enterococcus faecalis, Mus musculus [Huerlimann 2016, Esser 2017]
- Ni-NTA resin column chromatography; Homo sapiens [Zolnerciks 2014]
- Ni-NTA resin column chromatography and Superdex 200 gel filtration; Homo sapiens, Streptococcus pneumoniae [Esser 2016, Orelle 2018]
- Ni-NTA resin column chromatography and Superose 6B column chromatography; Homo sapiens [Swartz 2014]
- partial; Helicoverpa armigera [Aurade 2006]
- recombinant His-tagged ABCB1 from Trichoplusia ni high-five cells by metal affinity chromatography; Homo sapiens [Crowley 2009]
- recombinant His10-tagged MDR1 249fold by metal chelate affinity chromatography and gel filtration, method optimization and evaluation; Homo sapiens [Kodan 2009]
- recombinant His10-tagged P-gp from BHK cells by nickel affinity chromatography; Homo sapiens [Gannon 2009]
- recombinant Pgp; Homo sapiens [Al-Shawi 2003]
- recombinant protein, reconstitution in proteoliposomes containing varying concentrations of cholesterol; Homo sapiens [Kimura 2007]
- recombinant wild-type and mutant enzymes from HEK-293 cells partially by membrane preparation; Homo sapiens [Letourneau 2008]
- recombinant wild-type and mutant enzymes, reconstitution in proteoliposomes; Bacillus subtilis [Orelle 2008]
- Sepharose 4 column chromatography and Superose 6 gel filtration; Bos taurus [Johnson 2017, Johnson 2018]
- wild-type and mutant BmrA; Bacillus subtilis [Orelle 2003]

Renaturation:
- reconstitution of purified recombinant protein in proteoliposomes containing varying concentrations of cholesterol; Homo sapiens [Kimura 2007]

Application:
- analysis (evaluation of high-speed ATPase activity assay method by comparing with in vitro transport assay systems using MDR1-transfected MDR1-MDCK cells. The kinetic parameters obtained in ATPase activity assay are not necessarily corresponding with those in in vitro transport assay. The combination of the ATPase activity assay and in vitro transport technologies gives insight into mechanisms); Homo sapiens [Shirasaka 2006]
- analysis (use of in vitro transporter assays for analysis of the role of P-glycoprotein mediated efflux activity. The transwell assay is a valuable tool to evaluate P-glycoprotein interaction with compounds for assessing brain penetration of new chemical entities); Mus musculus [Feng 2008]
- analysis (use of in vitro transporter assays for analysis of the role of P-glycoprotein mediated efflux activity. The transwell assay is a valuable tool to evaluate human P-glycoprotein interaction with compounds for assessing brain penetration of new chemical entities); Homo sapiens [Feng 2008]
- analysis (use of pharmacophore models for the prediction of binding to P-glycoprotein); Homo sapiens [Chang 2006]
- biofuel production (gene overexpression in industrial yeast strains improves the alcoholic fermentation performance for sustainable bio-ethanol production); Saccharomyces cerevisiae [Teixeira 2012]
- diagnostics (in patients with neuroblastoma, increased MRP4 expression has prognostic value); Homo sapiens [Russel 2008]
- drug development (MRP4 is a potential target for drug development, e.g. in the treatment of hyperuricaemia); Homo sapiens [Russel 2008]
- medicine (ATP-driven pumping of a variety of drugs out of cells by P-glycoprotein poses a serious problem to medical therapy); Homo sapiens [Omote 2002]
- medicine (MRP1 confers resistance to a wide variety of anticancer drugs); Homo sapiens [Szentpetery 2004]
- medicine (Pgp plays a central role in compromising cancer chemotherapy and in modulating the bioavailability and distribution of therapeutic agents); Homo sapiens [Al-Shawi 2003]
- medicine (development of a method for predicting the risk of drug-drug interactions involving inhibition of P-glycoprotein); Homo sapiens [Tachibana 2009]
- medicine (lovastatin increases the absorption of verapamil (used as an antiarrhythmic agent to control supraventricular tachyarrhythmias) by inhibiting P-glycoprotein); Homo sapiens [Choi 2010]
- medicine (rosemary phytochemicals, such as carnosic acid, have inhibitory effects on anticancer drug efflux transporter P-glycoprotein and may become useful to enhance the efficacy of cancer chemotherapy); Homo sapiens [Nabekura 2010]
- medicine (specific inhibitors of MRP4 can be a valuable asset for enhancing the brain penetration and therapeutic efficacy of adefovir and tenofovir); Homo sapiens [Russel 2008]
- medicine (the human multidrug resistance transporter P-glycoprotein (P-gp) prevents the entry of compounds into the brain by an active efflux mechanism at the blood-brain barrier. In treatment of neurodegenerative diseases the development of new reversible inhibitors of P-gp is pertinent to overcome this problem. Design and synthesis of a crosslinked agent based on the Alzheimers disease treatment galantamine (Gal-2, bis[(4aS,6R,8aS)-3-methoxy-11-methyl-5,6,9,10,11,12-hexahydro-4aH-[1]benzofuro[3a,3,2-ef][2]benzazepin-6-yl] decanedioate) that inhibits P-gp-mediated efflux from cultured cells. Gal-2 inhibits the efflux of the fluorescent P-gp substrate rhodamine 123 in cancer cells that over-express P-gp. It inhibits the efflux of therapeutic substrates of P-gp, such as doxorubicin, daunomycin and verapamil. Potential role of Gal-2, as inhibitors of P-gp at the blood-brain barrier to augment treatment of neurodegenerative diseases); Homo sapiens [Namanja 2009]
- medicine (the presence of P-gp in various drug-resistant cancer cells can cause failure in chemotherapy, as it is able to transport a variety of anticancer drugs out of the cell); Homo sapiens [Zhang 2010]
- pharmacology (Cdr1p is a critical factor in the design of therapeutic strategies to combat antifungal resistance); Candida albicans [Jha 2004]
- pharmacology (the investigation of the substrate interactions and modulation of multidrug transporters may pave the way for predictive toxicology and pharmacogenomics); Homo sapiens [Bodo 2003]

Names used:
- ABCB1, or P-glycoprotein, is a member of the ATP binding cassette protein family; Homo sapiens [Crowley 2009]
- Cdr1p is a multidrug transporter of the ATP-binding cassette superfamily; Candida albicans, [Candida] glabrata [Kolaczkowski 2010]
- MRP4 is a member of the MRP/ABCC C subfamily of ATP-binding cassette transporters; Mus musculus [Russel 2008]
- MRP4 is the shortest member of the MRP/ABCC C subfamily of ATP-binding cassette transporters; Homo sapiens [Russel 2008]
- P-glycoprotein belongs to the family of ATP-binding cassette proteins; Homo sapiens [Becker 2009]
- P-glycoprotein is a member of the ATP-binding-cassette superfamily of proteins; Schistosoma mansoni [Messerli 2009]
- P-gp 170 is a member of the ATP-binding cassette, ABC, transporter superfamily; Homo sapiens [Molnar 2009]
- multidrug resistance proteins are members of the C branch of the ATP-binding cassette transporter superfamily; Homo sapiens [Grant 2008]
- ABC drug transporter; Homo sapiens [Wu 2017]
- ABC multidrug efflux transporter; Staphylococcus aureus, Bacillus subtilis, Mus musculus, Pseudomonas aeruginosa, Salmonella enterica, Escherichia coli [Shaheen 2017]
- ABCB1; Homo sapiens, Poeciliopsis lucida, Cricetulus griseus [Al-Shawi 2003, Gatlik-Landwojtowicz 2006, Molnar 2009, Crowley 2009, Lagas 2009, Nabekura 2008b, Gannon 2009, Kodan 2009, Zeinyeh 2010, Zrieki 2010, Nabekura 2010, Zaja 2011, Laberge 2014, Wise 2012, Swartz 2014, Zolnerciks 2014, Ebert 2012, Clay 2015, Chen 2016, Beretta 2017, Pan 2016, Enright 2018, Loo 2017]
- Abcb1a; Rattus norvegicus [Booth-Genthe 2006]
- ABCC1; Homo sapiens, Bos taurus [Kern 2004, Grant 2008, Nabekura 2008b, Conseil 2009, Cole 2014, Ebert 2012, Johnson 2017, Beretta 2017]
- ABCC10; Homo sapiens, Clonorchis sinensis [Hopper-Borge 2009, Beretta 2017, Dai 2017b]
- ABCC2; Rattus norvegicus, Homo sapiens [Arias 2009, Lagas 2009, Chen 2016, Beretta 2017, Tocchetti 2016]
- ABCC3; Homo sapiens, Mus musculus [Grant 2008, van de Wetering 2009]
- ABCC4; Mus musculus, Homo sapiens, Clonorchis sinensis [Russel 2008, Wittgen 2012, Beretta 2017, Dai 2017a]
- ABCG2; Homo sapiens, Mus musculus [Lagas 2009, van de Wetering 2009, Dezi 2010, Horsey 2016, Chen 2016, Arana 2017, Murakami 2017, Beretta 2017, Wu 2017, Jackson 2018, Taylor 2017, Guan 2015]
- AcrB; Pseudomonas aeruginosa, Salmonella enterica [Shaheen 2017]
- acriflavine resistance protein; Pseudomonas aeruginosa, Salmonella enterica [Shaheen 2017]
- ATP-binding cassette drug transporter; Homo sapiens [Wu 2017]
- ATP-binding cassette transporter; Homo sapiens [Guan 2015]
- BCRP; Homo sapiens [Lagas 2009, Jimenez-Alonso 2008, Revalde 2015, Chen 2016, Arana 2017, Murakami 2017, Jackson 2018]
- Bcrp1; Mus musculus [van de Wetering 2009]
- bile transporter; Clonorchis sinensis [Dai 2017a]
- Bmr; Bacillus subtilis [Shaheen 2017]
- BmrA; Bacillus subtilis [Orelle 2008]
- BmrA (YvcC is renamed BmrA, for Bacillus multidrug resistance ATP); Bacillus subtilis [Steinfels 2004]
- BmrA (formerly known as YvcC); Bacillus subtilis [Orelle 2003]
- breast cancer resistance protein; Rattus norvegicus, Homo sapiens, Mus musculus [Arias 2009, Lagas 2009, van de Wetering 2009, Revalde 2015, Horsey 2016, Chen 2016, Arana 2017, Murakami 2017, Jackson 2018]
- canalicular multispecific organic anion transporter; Homo sapiens [Chen 2016, Arana 2017]
- Candida drug resistance 1 protein; Candida albicans [Prasad 2015]
- CDR1; Cyberlindnera jadinii [Watanasrisin 2016]
- Cdr1p; Candida albicans, [Candida] glabrata, Cyberlindnera jadinii [Jha 2004, Shukla 2006, Rai 2008, Puri 2009, Kolaczkowski 2010, Prasad 2012, BRENDA reference 733389, Prasad 2015, Watanasrisin 2016]
- cMOAT; Homo sapiens [Arana 2017]
- DMRP; Drosophila melanogaster [Szeri 2009]
- DrrAB; Streptomyces peucetius [Li 2014, Rahman 2018]
- EcdL; Aspergillus rugulosus [Bera 2018]
- EfrAB; Enterococcus faecalis [Huerlimann 2016]
- EfrCD; Enterococcus faecalis [Huerlimann 2016]
- EfrEE; Enterococcus faecalis [Huerlimann 2016]
- Ha-Pgp; Helicoverpa armigera [Aurade 2010]
- hmr19 gene product; Streptomyces hygroscopicus [Qin 2004]
- LmrA; Lactococcus lactis [Reuter 2003]
- MdfA; Escherichia coli [Shaheen 2017]
- MDR; Cricetulus griseus, Homo sapiens [Qu 2002, Rau 2008]
- MDR transporter; Staphylococcus aureus, Bacillus subtilis, Mus musculus, Pseudomonas aeruginosa, Salmonella enterica, Escherichia coli [Shaheen 2017]

References:
[Szentpetery 2004] Szentpetery, Z.; Sarkadi, B.; Bakos, E.; Varadi, A. Functional studies on the MRP1 multidrug transporter: characterization of ABC-signature mutant variants (2004), Anticancer Res., 24, 449-456.
[Kern 2004] Kern, A.; Szentpetery, Z.; Liliom, K.; Bakos, E.; Sarkadi, B.; Varadi, A. Nucleotides and transported substrates modulate different steps of the ATPase catalytic cycle of MRP1 multidrug transporter (2004), Biochem. J., 380, 549-560.
[Qu 2002] Qu, Q.; Sharom, F.J. Proximity of bound Hoechst 33342 to the ATPase catalytic sites places the drug binding site of P-glycoprotein within the cytoplasmic membrane leaflet (2002), Biochemistry, 41, 4744-4752.
[Steinfels 2004] Steinfels, E.; Orelle, C.; Fantino, J.R.; Dalmas, O.; Rigaud, J.L.; Denizot, F.; Di Pietro, A.; Jault, J.M. Characterization of YvcC (BmrA), a multidrug ABC transporter constitutively expressed in Bacillus subtilis (2004), Biochemistry, 43, 7491-7502.
[Steinfels 2002] Steinfels, E.; Orelle, C.; Dalmas, O.; Penin, F.; Miroux, B.; Di Pietro, A.; Jault, J.M. Highly efficient over-production in E. coli of YvcC, a multidrug-like ATP-binding cassette transporter from Bacillus subtilis (2002), Biochim. Biophys. Acta, 1565, 1-5.
[Jha 2004] Jha, S.; Dabas, N.; Karnani, N.; Saini, P.; Prasad, R. ABC multidrug transporter Cdr1p of Candida albicans has divergent nucleotide-binding domains which display functional asymmetry (2004), FEMS Yeast Res., 5, 63-72.
[Omote 2002] Omote, H.; Al-Shawi, M.K. A novel electron paramagnetic resonance approach to determine the mechanism of drug transport by P-glycoprotein (2002), J. Biol. Chem., 277, 45688-45694.
[Reuter 2003] Reuter, G.; Janvilisri, T.; Venter, H.; Shahi, S.; Balakrishnan, L.; van Veen, H.W. The ATP binding cassette multidrug transporter LmrA and lipid transporter MsbA have overlapping substrate specificities (2003), J. Biol. Chem., 278, 35193-35198.
[Orelle 2003] Orelle, C.; Dalmas, O.; Gros, P.; Di Pietro, A.; Jault, J.M. The conserved glutamate residue adjacent to the Walker-B motif is the catalytic base for ATP hydrolysis in the ATP-binding cassette transporter BmrA (2003), J. Biol. Chem., 278, 47002-47008.
[Al-Shawi 2003] Al-Shawi, M.K.; Polar, M.K.; Omote, H.; Figler, R.A. Transition state analysis of the coupling of drug transport to ATP hydrolysis by P-glycoprotein (2003), J. Biol. Chem., 278, 52629-52640.
[Lubelski 2004] Lubelski, J.; Mazurkiewicz, P.; van Merkerk, R.; Konings, W.N.; Driessen, A.J.M. ydaG and ydbA of Lactococcus lactis encode a heterodimeric ATP-binding cassette-type multidrug transporter (2004), J. Biol. Chem., 279, 34449-34455.
[Bodo 2003] Bodo, A.; Bakos, E.; Szeri, F.; Varadi, A.; Sarkadi, B. The role of multidrug transporters in drug availability, metabolism and toxicity (2003), Toxicol. Lett., 140-141, 133-143.
[Qin 2004] Qin, L.; Wang, H.A.; Wu, Z.Q.; Zhang, X.F.; Jin, M.L.; Deng, Z.X.; Zhao, G.P. Identification and characterization of hmr19 gene encoding a multidrug resistance efflux protein from Streptomyces hygroscopicus subsp. yingchengensis strain 10-22 (2004), Acta Biochim. Biophys. Sin., 36, 519-528.
[Tombline 2006a] Tombline, G.; Urbatsch, I.L.; Virk, N.; Muharemagic, A.; White, L.B.; Senior, A.E. Expression, purification, and characterization of cysteine-free mouse P-glycoprotein (2006), Arch. Biochem. Biophys., 445, 124-128.
[Shukla 2006] Shukla, S.; Rai, V.; Banerjee, D.; Prasad, R. Characterization of Cdr1p, a major multidrug efflux protein of Candida albicans: purified protein is amenable to intrinsic fluorescence analysis (2006), Biochemistry, 45, 2425-2435.
[Gatlik-Landwojtowicz 2006] Gatlik-Landwojtowicz, E.; Aaenismaa, P.; Seelig, A. Quantification and characterization of P-glycoprotein-substrate interactions (2006), Biochemistry, 45, 3020-3032.
[Booth-Genthe 2006] Booth-Genthe, C.L.; Louie, S.W.; Carlini, E.J.; Li, B.; Leake, B.F.; Eisenhandler, R.; Hochman, J.H.; Mei, Q.; Kim, R.B.; Rushmore, T.H.; Yamazaki, M. Development and characterization of LLC-PK1 cells containing Sprague-Dawley rat Abcb1a (Mdr1a): comparison of rat P-glycoprotein transport to human and mouse (2006), J. Pharmacol. Toxicol. Methods, 54, 78-89.
[Lee 2004] Lee, Y.M.; Cui, Y.; Koenig, J.; Risch, A.; Jaeger, B.; Drings, P.; Bartsch, H.; Keppler, D.; Nies, A.T. Identification and functional characterization of the natural variant MRP3-Arg1297His of human multidrug resistance protein 3 (MRP3/ABCC3) (2004), Pharmacogenetics, 14, 213-223.
[Aurade 2006] Aurade, R.; Jayalakshmi, S.K.; Sreeramulu, K. Stimulatory effect of insecticides on partially purified P-glycoprotein ATPase from the resistant pest Helicoverpa armigera (2006), Biochem. Cell Biol., 84, 1045-1050.
[Kimura 2007] Kimura, Y.; Kioka, N.; Kato, H.; Matsuo, M.; Ueda, K. Modulation of drug-stimulated ATPase activity of human MDR1/P-glycoprotein by cholesterol (2007), Biochem. J., 401, 597-605.
[Shirasaka 2006] Shirasaka, Y.; Onishi, Y.; Sakurai, A.; Nakagawa, H.; Ishikawa, T.; Yamashita, S. Evaluation of human P-glycoprotein (MDR1/ABCB1) ATPase activity assay method by comparing with in vitro transport measurements: Michaelis-Menten kinetic analysis to estimate the affinity of P-glycoprotein to drugs (2006), Biol. Pharm. Bull., 29, 2465-2471.
[Chang 2006] Chang, C.; Bahadduri, P.M.; Polli, J.E.; Swaan, P.W.; Ekins, S. Rapid identification of P-glycoprotein substrates and inhibitors (2006), Drug Metab. Dispos., 34, 1976-1984.
[Feng 2008] Feng, B.; Mills, J.B.; Davidson, R.E.; Mireles, R.J.; Janiszewski, J.S.; Troutman, M.D.; de Morais, S.M. In vitro P-glycoprotein assays to predict the in vivo interactions of P-glycoprotein with drugs in the central nervous system (2008), Drug Metab. Dispos., 36, 268-275.
[Molnar 2009] Molnar, J.; Kars, M.D.; Guenduez, U.; Engi, H.; Schumacher, U.; Van Damme, E.J.; Peumans, W.J.; Makovitzky, J.; Gyemant, N.; Molnar, P. Interaction of tomato lectin with ABC transporter in cancer cells: Glycosylation confers functional conformation of P-gp (2009), Acta Histochem., 111, 329-333.
[Letourneau 2008] Letourneau, I.J.; Nakajima, A.; Deeley, R.G.; Cole, S.P. Role of proline 1150 in functional interactions between the membrane spanning domains and nucleotide binding domains of the MRP1 (ABCC1) transporter (2008), Biochem. Pharmacol., 75, 1659-1669.
[Eckford 2008] Eckford, P.D.; Sharom, F.J. Interaction of the P-glycoprotein multidrug efflux pump with cholesterol: effects on ATPase activity, drug binding and transport (2008), Biochemistry, 47, 13686-13698.
[Orelle 2008] Orelle, C.; Gubellini, F.; Durand, A.; Marco, S.; Levy, D.; Gros, P.; Di Pietro, A.; Jault, J.M. Conformational change induced by ATP binding in the multidrug ATP-binding cassette transporter BmrA (2008), Biochemistry, 47, 2404-2412.
[Crowley 2009] Crowley, E.; OMara, M.L.; Reynolds, C.; Tieleman, D.P.; Storm, J.; Kerr, I.D.; Callaghan, R. Transmembrane helix 12 modulates progression of the ATP catalytic cycle in ABCB1 (2009), Biochemistry, 48, 6249-6254.
[Rai 2008] Rai, V.; Gaur, M.; Kumar, A.; Shukla, S.; Komath, S.S.; Prasad, R. A novel catalytic mechanism for ATP hydrolysis employed by the N-terminal nucleotide-binding domain of Cdr1p, a multidrug ABC transporter of Candida albicans (2008), Biochim. Biophys. Acta, 1778, 2143-2153.
[Puri 2009] Puri, N.; Gaur, M.; Sharma, M.; Shukla, S.; Ambudkar, S.V.; Prasad, R. The amino acid residues of transmembrane helix 5 of multidrug resistance protein CaCdr1p of Candida albicans are involved in substrate specificity and drug transport (2009), Biochim. Biophys. Acta, 1788, 1752-1761.
[Szeri 2009] Szeri, F.; Ilias, A.; Pomozi, V.; Robinow, S.; Bakos, E.; Varadi, A. The high turnover Drosophila multidrug resistance-associated protein shares the biochemical features of its human orthologues (2009), Biochim. Biophys. Acta, 1788, 402-409.
[Becker 2009] Becker, J.P.; Depret, G.; Van Bambeke, F.; Tulkens, P.M.; Prevost, M. Molecular models of human P-glycoprotein in two different catalytic states (2009), BMC Struct. Biol., 9, 3.
[Hopper-Borge 2009] Hopper-Borge, E.; Xu, X.; Shen, T.; Shi, Z.; Chen, Z.S.; Kruh, G.D. Human multidrug resistance protein 7 (ABCC10) is a resistance factor for nucleoside analogues and epothilone B (2009), Cancer Res., 69, 178-184.
[Dong 2009] Dong, X.; Mattingly, C.A.; Tseng, M.T.; Cho, M.J.; Liu, Y.; Adams, V.R.; Mumper, R.J. Doxorubicin and paclitaxel-loaded lipid-based nanoparticles overcome multidrug resistance by inhibiting P-glycoprotein and depleting ATP (2009), Cancer Res., 69, 3918-3926.
[Grant 2008] Grant, C.E.; Gao, M.; DeGorter, M.K.; Cole, S.P.; Deeley, R.G. Structural determinants of substrate specificity differences between human multidrug resistance protein (MRP) 1 (ABCC1) and MRP3 (ABCC3) (2008), Drug Metab. Dispos., 36, 2571-2581.
[Arias 2009] Arias, A.; Villanueva, S.S.; Ruiz, M.L.; Luquita, M.G.; Veggi, L.M.; Pellegrino, J.M.; Vore, M.; Catania, V.A.; Mottino, A.D. Regulation of expression and activity of rat intestinal multidrug resistance-associated protein 2 by cholestatic estrogens (2009), Drug Metab. Dispos., 37, 1277-1285.
[Lagas 2009] Lagas, J.S.; van der Kruijssen, C.M.; van de Wetering, K.; Beijnen, J.H.; Schinkel, A.H. Transport of diclofenac by breast cancer resistance protein (ABCG2) and stimulation of multidrug resistance protein 2 (ABCC2)-mediated drug transport by diclofenac and benzbromarone (2009), Drug Metab. Dispos., 37, 129-136.
[Rau 2008] Rau, S.; Autschbach, F.; Riedel, H.D.; Konig, J.; Kulaksiz, H.; Stiehl, A.; Riemann, J.F.; Rost, D. Expression of the multidrug resistance proteins MRP2 and MRP3 in human cholangiocellular carcinomas (2008), Eur. J. Clin. Invest., 38, 134-142.
[Nabekura 2008b] Nabekura, T.; Yamaki, T.; Kitagawa, S. Effects of chemopreventive citrus phytochemicals on human P-glycoprotein and multidrug resistance protein 1 (2008), Eur. J. Pharmacol., 600, 45-49.
[Jimenez-Alonso 2008] Jimenez-Alonso, S.; Perez-Lomas, A.L.; Estevez-Braun, A.; Munoz Martinez, F.; Chavez Orellana, H.; Ravelo, A.G.; Gamarro, F.; Castanys, S.; Lopez, M. Bis-pyranobenzoquinones as a new family of reversal agents of the multidrug resistance phenotype mediated by P-glycoprotein in mammalian cells and the protozoan parasite Leishmania (2008), J. Med. Chem., 51, 7132-7143.
[Gannon 2009] Gannon, M.K.; Holt, J.J.; Bennett, S.M.; Wetzel, B.R.; Loo, T.W.; Bartlett, M.C.; Clarke, D.M.; Sawada, G.A.; Higgins, J.W.; Tombline, G.; Raub, T.J.; Detty, M.R. Rhodamine inhibitors of P-glycoprotein: an amide/thioamide switch for ATPase activity (2009), J. Med. Chem., 52, 3328-3341.
[Messerli 2009] Messerli, S.M.; Kasinathan, R.S.; Morgan, W.; Spranger, S.; Greenberg, R.M. Schistosoma mansoni P-glycoprotein levels increase in response to praziquantel exposure and correlate with reduced praziquantel susceptibility (2009), Mol. Biochem. Parasitol., 167, 54-59.
[Conseil 2009] Conseil, G.; Rothnie, A.J.; Deeley, R.G.; Cole, S.P. Multiple roles of charged amino acids in cytoplasmic loop 7 for expression and function of the multidrug and organic anion transporter MRP1 (ABCC1) (2009), Mol. Pharmacol., 75, 397-406.
[van de Wetering 2009] van de Wetering, K.; Burkon, A.; Feddema, W.; Bot, A.; de Jonge, H.; Somoza, V.; Borst, P. Intestinal breast cancer resistance protein (BCRP)/Bcrp1 and multidrug resistance protein 3 (MRP3)/Mrp3 are involved in the pharmacokinetics of resveratrol (2009), Mol. Pharmacol., 75, 876-885.
[Kolaczkowski 2010] Kolaczkowski, M.; Kolaczkowska, A.; Sroda, K.; Ramalhete, C.; Michalak, K.; Mulhovo, S.; Ferreira, M.J. Substrates and modulators of the multidrug transporter Cdr1p of Candida albicans in antifungal extracts of medicinal plants (2010), Mycoses, 53, 305-310.
[Kodan 2009] Kodan, A.; Shibata, H.; Matsumoto, T.; Terakado, K.; Sakiyama, K.; Matsuo, M.; Ueda, K.; Kato, H. Improved expression and purification of human multidrug resistance protein MDR1 from baculovirus-infected insect cells (2009), Protein Expr. Purif., 66, 7-14.
[Russel 2008] Russel, F.G.; Koenderink, J.B.; Masereeuw, R. Multidrug resistance protein 4 (MRP4/ABCC4): a versatile efflux transporter for drugs and signalling molecules (2008), Trends Pharmacol. Sci., 29, 200-207.
[Ali 2009] Ali, M.M.; Agha, F.G.; El-Sammad, N.M.; Hassan, S.K. Modulation of anticancer drug-induced P-glycoprotein expression by naringin (2009), Z. Naturforsch. C, 64, 109-116.
[Namanja 2009] Namanja, H.A.; Emmert, D.; Pires, M.M.; Hrycyna, C.A.; Chmielewski, J. Inhibition of human P-glycoprotein transport and substrate binding using a galantamine dimer (2009), Biochem. Biophys. Res. Commun., 388, 672-676.
[Aurade 2010] Aurade, R.M.; Jayalakshmi, S.K.; Sreeramulu, K. P-glycoprotein ATPase from the resistant pest, Helicoverpa armigera: purification, characterization and effect of various insecticides on its transport function (2010), Biochim. Biophys. Acta, 1798, 1135-1143.
[Zeinyeh 2010] Zeinyeh, W.; Alameh, G.; Radix, S.; Grenot, C.; Dumontet, C.; Walchshofer, N. Design, synthesis and evaluation of progesterone-adenine hybrids as bivalent inhibitors of P-glycoprotein-mediated multidrug efflux (2010), Bioorg. Med. Chem. Lett., 20, 3165-3168.
[Zhang 2010] Zhang, L.; Ma, S. Efflux pump inhibitors: a strategy to combat P-glycoprotein and the NorA multidrug resistance pump (2010), ChemMedChem, 5, 811-822.
[Choi 2010] Choi, D.H.; Chung, J.H.; Choi, J.S. Pharmacokinetic interaction between oral lovastatin and verapamil in healthy subjects: role of P-glycoprotein inhibition by lovastatin (2010), Eur. J. Clin. Pharmacol., 66, 285-290.
[Zrieki 2010] Zrieki, A.; Farinotti, R.; Buyse, M. Cyclooxygenase-2 inhibitors prevent trinitrobenzene sulfonic acid-induced P-glycoprotein up-regulation in vitro and in vivo (2010), Eur. J. Pharmacol., 636, 189-197.
[Sato 2009] Sato, T.; Kodan, A.; Kimura, Y.; Ueda, K.; Nakatsu, T.; Kato, H. Functional role of the linker region in purified human P-glycoprotein (2009), FEBS J., 276, 3504-3516.
[Nabekura 2010] Nabekura, T.; Yamaki, T.; Hiroi, T.; Ueno, K.; Kitagawa, S. Inhibition of anticancer drug efflux transporter P-glycoprotein by rosemary phytochemicals (2010), Pharmacol. Res., 61, 259-263.
[Tachibana 2009] Tachibana, T.; Kato, M.; Watanabe, T.; Mitsui, T.; Sugiyama, Y. Method for predicting the risk of drug-drug interactions involving inhibition of intestinal CYP3A4 and P-glycoprotein (2009), Xenobiotica, 39, 430-443.
[Zaja 2011] Zaja, R.; Loncar, J.; Popovic, M.; Smital, T. First characterization of fish P-glycoprotein (abcb1) substrate specificity using determinations of its ATPase activity and calcein-AM assay with PLHC-1/dox cell line (2011), Aquat. Toxicol., 103, 53-62.
[Wittgen 2012] Wittgen, H.G.; van den Heuvel, J.J.; Krieger, E.; Schaftenaar, G.; Russel, F.G.; Koenderink, J.B. Phenylalanine 368 of multidrug resistance-associated protein 4 (MRP4/ABCC4) plays a crucial role in substrate-specific transport activity (2012), Biochem. Pharmacol., 84, 366-373.
[Dezi 2010] Dezi, M.; Fribourg, P.F.; Di Cicco, A.; Arnaud, O.; Marco, S.; Falson, P.; Di Pietro, A.; Levy, D. The multidrug resistance half-transporter ABCG2 is purified as a tetramer upon selective extraction from membranes (2010), Biochim. Biophys. Acta, 1798, 2094-2101.
[Prasad 2012] Prasad, R.; Shah, A.; Sanwal, H.; Kapoor, K. Alanine scanning of all cysteines and construction of a functional cysteine-less Cdr1p, a multidrug ABC transporter of Candida albicans (2012), Biochem. Biophys. Res. Commun., 417, 508-513.
[Laberge 2014] Laberge, R.M.; Ambadipudi, R.; Georges, E. P-glycoprotein mediates the collateral sensitivity of multidrug resistant cells to steroid hormones (2014), Biochem. Biophys. Res. Commun., 447, 574-579.
[Wise 2012] Wise, J.G. Catalytic transitions in the human MDR1 P-glycoprotein drug binding sites (2012), Biochemistry, 51, 5125-5141.
[BRENDA reference 733389] BRENDA reference 733389 
[Swartz 2014] Swartz, D.J.; Mok, L.; Botta, S.K.; Singh, A.; Altenberg, G.A.; Urbatsch, I.L. Directed evolution of P-glycoprotein cysteines reveals site-specific, non-conservative substitutions that preserve multidrug resistance (2014), Biosci. Rep., 34, e00116.
[Prasad 2015] Prasad, R.; Banerjee, A.; Khandelwal, N.K.; Dhamgaye, S. The ABCs of Candida albicans multidrug transporter Cdr1 (2015), Eukaryot. Cell, 14, 1154-1164.
[Zolnerciks 2014] Zolnerciks, J.K.; Akkaya, B.G.; Snippe, M.; Chiba, P.; Seelig, A.; Linton, K.J. The Q loops of the human multidrug resistance transporter ABCB1 are necessary to couple drug binding to the ATP catalytic cycle (2014), FASEB J., 28, 4335-4346.
[Li 2014] Li, W.; Sharma, M.; Kaur, P. The DrrAB efflux system of Streptomyces peucetius is a multidrug transporter of broad substrate specificity (2014), J. Biol. Chem., 289, 12633-12646.
[Cole 2014] Cole, S.P. Multidrug resistance protein 1 (MRP1, ABCC1), a multitasking ATP-binding cassette (ABC) transporter (2014), J. Biol. Chem., 289, 30880-30888.
[Ebert 2012] Ebert, S.P.; Wetzel, B.; Myette, R.L.; Conseil, G.; Cole, S.P.; Sawada, G.A.; Loo, T.W.; Bartlett, M.C.; Clarke, D.M.; Detty, M.R. Chalcogenopyrylium compounds as modulators of the ATP-binding cassette transporters P-glycoprotein (P-gp/ABCB1) and multidrug resistance protein 1 (MRP1/ABCC1) (2012), J. Med. Chem., 55, 4683-4699.
[Teixeira 2012] Teixeira, M.C.; Godinho, C.P.; Cabrito, T.R.; Mira, N.P.; Sa-Correia, I. Increased expression of the yeast multidrug resistance ABC transporter Pdr18 leads to increased ethanol tolerance and ethanol production in high gravity alcoholic fermentation (2012), Microb. Cell Fact., 11, 98.
[Jin 2012] Jin, M.S.; Oldham, M.L.; Zhang, Q.; Chen, J. Crystal structure of the multidrug transporter P-glycoprotein from Caenorhabditis elegans (2012), Nature, 490, 566-569.
[Esser 2016] Esser, L.; Shukla, S.; Zhou, F.; Ambudkar, S.V.; Xia, D. Crystal structure of the antigen-binding fragment of a monoclonal antibody specific for the multidrug-resistance-linked ABC transporter human P-glycoprotein (2016), Acta Crystallogr. Sect. F, 72, 636-641 .
[Huerlimann 2016] Huerlimann, L.M.; Corradi, V.; Hohl, M.; Bloemberg, G.V.; Tieleman, D.P.; Seeger, M.A. The heterodimeric ABC transporter EfrCD mediates multidrug efflux in Enterococcus faecalis (2016), Antimicrob. Agents Chemother., 60, 5400-5411 .
[Rahman 2018] Rahman, S.J.; Kaur, P. Conformational changes in a multidrug resistance ABC transporter DrrAB Fluorescence-based approaches to study substrate binding (2018), Arch. Biochem. Biophys., 658, 31-45 .
[Revalde 2015] Revalde, J.; Li, Y.; Hawkins, B.; Rosengren, R.; Paxton, J. Heterocyclic cyclohexanone monocarbonyl analogs of curcumin can inhibit the activity of ATP-binding cassette transporters in cancer multidrug resistance (2015), Biochem. Pharmacol., 93, 305-317 .
[Horsey 2016] Horsey, A.J.; Cox, M.H.; Sarwat, S.; Kerr, I.D. The multidrug transporter ABCG2 still more questions than answers (2016), Biochem. Soc. Trans., 44, 824-830 .
[Clay 2015] Clay, A.T.; Lu, P.; Sharom, F.J. Interaction of the P-glycoprotein multidrug transporter with sterols (2015), Biochemistry, 54, 6586-6597 .
[Chen 2016] Chen, Z.; Shi, T.; Zhang, L.; Zhu, P.; Deng, M.; Huang, C.; Hu, T.; Jiang, L.; Li, J. Mammalian drug efflux transporters of the ATP binding cassette (ABC) family in multidrug resistance A review of the past decade (2016), Cancer Lett., 370, 153-164 .
[Johnson 2017] Johnson, Z.L.; Chen, J. Structural basis of substrate recognition by the multidrug resistance protein MRP1 (2017), Cell, 168, 1075-1085 .
[Johnson 2018] Johnson, Z.L.; Chen, J. ATP binding enables substrate release from multidrug resistance protein 1 (2018), Cell, 172, 81-89 .
[Arana 2017] Arana, M.R.; Altenberg, G. ATP-binding cassette exporters structure and mechanism with a focus on P-glycoprotein and MRP1 (2017), Curr. Med. Chem., 25, 1-17 .
[Murakami 2017] Murakami, M.; Ohnuma, S.; Fukuda, M.; Chufan, E.E.; Kudoh, K.; Kanehara, K.; Sugisawa, N.; Ishida, M.; Naitoh, T.; Shibata, H.; Iwabuchi, Y.; Ambudkar, S.V.; Unno, M. Synthetic analogs of curcumin modulate the function of multidrug resistance-linked ATP-binding cassette transporter ABCG2 (2017), Drug Metab. Dispos., 45, 1166-1177 .
[Beretta 2017] Beretta, G.L.; Cassinelli, G.; Pennati, M.; Zuco, V.; Gatti, L. Overcoming ABC transporter-mediated multidrug resistance The dual role of tyrosine kinase inhibitors as multitargeting agents (2017), Eur. J. Med. Chem., 142, 271-289 .
[Watanasrisin 2016] Watanasrisin, W.; Iwatani, S.; Oura, T.; Tomita, Y.; Ikushima, S.; Chindamporn, A.; Niimi, M.; Niimi, K.; Lamping, E.; Cannon, R.D.; Kajiwara, S. Identification and characterization of Candida utilis multidrug efflux transporter CuCdr1p (2016), FEMS Yeast Res., 16, pii: fow042 .
[Pan 2016] Pan, X.; Mei, H.; Qu, S.; Huang, S.; Sun, J.; Yang, L.; Chen, H. Prediction and characterization of P-glycoprotein substrates potentially bound to different sites by emerging chemical pattern and hierarchical cluster analysis (2016), Int. J. Pharm., 502, 61-69 .
[Esser 2017] Esser, L.; Zhou, F.; Pluchino, K.M.; Shiloach, J.; Ma, J.; Tang, W.K.; Gutierrez, C.; Zhang, A.; Shukla, S.; Madigan, J.P.; Zhou, T.; Kwong, P.D.; Ambudkar, S.V.; Gottesman, M.M.; Xia, D. Structures of the multidrug transporter P-glycoprotein reveal asymmetric ATP binding and the mechanism of polyspecificity (2017), J. Biol. Chem., 292, 446-461 .
[Bera 2018] Bera, K.; Rani, P.; Kishor, G.; Agarwal, S.; Kumar, A.; Singh, D.V. Structural elucidation of transmembrane domain zero (TMD0) of EcdL A multidrug resistance-associated protein (MRP) family of ATP-binding cassette transporter protein revealed by atomistic simulation (2018), J. Biomol. Struct. Dyn., 36, 2938-2950 .
[Shaheen 2017] Shaheen, A.; Iqbal, M.; Mirza, O.; Rahman, M. Structural biology meets drug resistance an overview on multidrug resistance transporters (2017), J. Indian Inst. Sci., 97, 165-175 .
[Wu 2017] Wu, C.P.; Hsiao, S.H.; Murakami, M.; Lu, Y.J.; Li, Y.Q.; Huang, Y.H.; Hung, T.H.; Ambudkar, S.V.; Wu, Y.S. alpha-Mangostin reverses multidrug resistance by attenuating the function of the multidrug resistance-linked ABCG2 transporter (2017), Mol. Pharm., 14, 2805-2814 .
[Enright 2018] Enright, E.F.; Govindarajan, K.; Darrer, R.; MacSharry, J.; Joyce, S.A.; Gahan, C.G.M. Gut microbiota-mediated bile acid transformations alter the cellular response to multidrug resistant transporter substrates in vitro focus on P-glycoprotein (2018), Mol. Pharm., 15, 5711-5727 .
[Jackson 2018] Jackson, S.M.; Manolaridis, I.; Kowal, J.; Zechner, M.; Taylor, N.M.I.; Bause, M.; Bauer, S.; Bartholomaeus, R.; Bernhardt, G.; Koenig, B.; Buschauer, A.; Stahlberg, H.; Altmann, K.H.; Locher, K.P. Structural basis of small-molecule inhibition of human multidrug transporter ABCG2 (2018), Nat. Struct. Mol. Biol., 25, 333-340 .
[Taylor 2017] Taylor, N.M.I.; Manolaridis, I.; Jackson, S.M.; Kowal, J.; Stahlberg, H.; Locher, K.P. Structure of the human multidrug transporter ABCG2 (2017), Nature, 546, 504-509 .
[Guan 2015] Guan, G.F.; Zhang, D.J.; Zheng, Y.; Wen, L.J.; Yu, D.J.; Lu, Y.Q.; Zhao, Y. Significance of ATP-binding cassette transporter proteins in multidrug resistance of head and neck squamous cell carcinoma (2015), Oncol. Lett., 10, 631-636 .
[Dai 2017a] Dai, F.; Yoo, W.G.; Lee, J.Y.; Lu, Y.; Pak, J.H.; Sohn, W.M.; Hong, S.J. Multidrug resistance-associated protein 4 is a bile transporter of Clonorchis sinensis simulated by in silico docking (2017), Parasit. Vectors, 10, 578 .
[Dai 2017b] Dai, F.; Yoo, W.G.; Lee, J.Y.; Lu, Y.; Pak, J.H.; Sohn, W.M.; Hong, S.J. Molecular and structural characteristics of multidrug resistance-associated protein 7 in Chinese liver fluke Clonorchis sinensis (2017), Parasitol. Res., 116, 953-962 .
[Orelle 2018] Orelle, C.; Durmort, C.; Mathieu, K.; Duchene, B.; Aros, S.; Fenaille, F.; Andre, F.; Junot, C.; Vernet, T.; Jault, J.M. A multidrug ABC transporter with a taste for GTP (2018), Sci. Rep., 8, 2309 .
[Tocchetti 2016] Tocchetti, G.N.; Rigalli, J.P.; Arana, M.R.; Villanueva, S.S.M.; Mottino, A.D. Modulation of expression and activity of intestinal multidrug resistance-associated protein 2 by xenobiotics (2016), Toxicol. Appl. Pharmacol., 303, 45-57 .
[Loo 2017] Loo, T.W.; Clarke, D.M. Thiol-reactive drug substrates of human P-glycoprotein label the same sites to activate ATPase activity in membranes or dodecyl maltoside detergent micelles (2017), Biochem. Biophys. Res. Commun., 488, 573-577 .